Caption: The overall view of the single ventricle pathway is depicted. Patients with left ventricular outflow tract obstruction are directed to a Norwood or Hybrid Norwood procedure. Those without systemic outflow obstruction progress towards a bidirectional Glenn and may require pulmonary artery banding or a PDA stent or shunt depending on the status of their pulmonary blood flow. Patients are re-directed towards mechanical support or transplant depending on their clinical status throughout the entire pathway. Once palliated with a Fontan procedure, there is an expected attrition of this population over time with patients receiving more advanced support with assist devices or transplantation. APS, aorto-pulmonary shunt; BDG, bidirectional Glenn; CS2, comprehensive stage 2; ECMO, extracorporeal membrane oxygenation; LVOTO, left ventricular outflow tract obstruction; PAB, pulmonary artery banding; PBF, pulmonary blood flow; PDA, patent ductus arteriosus; PDAS, patent ductus arteriosus stenting; PGE, prostaglandin E; VAD, ventricular assist device
Paper: Single ventricle care: challenges, successes and the future in a single center program. Srujan Ganta, et al. Transl Pediatr. 2025 Sep 26;14(9). PMC12552168, F7
Pathway figure: Overall view of the single ventricle pathway is depicted
